Increased Intracellular cAMP Levels
Key event 2284, AOP-Wiki

Level of organisation: Cellular
Upstream events: Activation, beta-2 adrenergic receptor
Downstream events: Increased the delayed and early afterdepolarizations

Part of:
- β-adrenergic receptor agonists leading to arrhythmias. (AOP 554, as key event)